Ortholog: Inoviridae putative minor coat protein
KEGG ortholog K27031
